Reaction: H2O2 + L-Tyrosinol <-> 2 H2O + Oxidized donor (SABIO-RK)
MetaNetX Reaction: MNXR133417

Armoracia rusticana: peroxidase (EC 1.11.1.7), PRXC1B (P15232), PRXC1C (P15233). Source: Stereospecificity of horseradish peroxidase (PMID 15653431).
  L-Tyrosinol + H2O2 => H2O + Oxidized donor; rate law Ping Pong Bi Bi; pH 7; Km(H2O2) 3.78e-05 ± 4.9e-06 M, concentration(H2O2) 0.00025 M, rate const. 1.86e+04 ± 900 M^-1 s^-1, kcat 642 ± 31 s^-1, concentration(unknown compound) 5e-09 M, concentration(L-Tyrosinol) 0 to 0.025 M, Km(L-Tyrosinol) 0.0345 ± 0.0033 M